Reaction catalysed:
- L-canavanine + H2O = N-hydroxyguanidine + L-homoserine
Rhea reactions: L-canavanine + H2O = N-hydroxyguanidine + L-homoserine (RHEA:75379)
Cofactors recorded on its proteins: pyridoxal 5'-phosphate (2)

Swiss-Prot proteins (2 in 2 organisms):
- Pseudomonas alvandae (Pseudomonas canavaninivorans): JFQ02_10020 (P0DXC4)
- Rhizobium leguminosarum bv. trifolii (strain WSM2304): Rleg2_5066 (P0DXD3)

This is EC 4.4.1.43, canavanine-gamma-lyase.
Class: Lyases (EC 4.-.-.-) > Carbon-sulfur lyases (EC 4.4.-.-) > Carbon-sulfur lyases (EC 4.4.1.-)
Comments:
- A pyridoxal 5'-phosphate protein.
- The enzyme, characterized from the bacterium Pseudomonas canavaninivorans, cleaves a carbon-oxygen bond, releasing N-hydroxyguanidine and an unstable enamine product that tautomerizes to an imine form, which is attacked by a water molecule to form L-homoserine.
